Oxygen-evolving complex damage leading to population decline via inhibition of photosynthesis
Adverse outcome pathway 389, AOP-Wiki. Short name: OEC damage leading to population decline via photosynthesis inhibition

Abstract:
Non-ionizing radiation can induce OEC damage Ionising and non-ionizing radiation may excite and/or ionize intracellular water molecules to increase production of reactive oxygen species (ROS). Such excessive ROS production can trigger a reduction in the mitochondrial membrane potential, reduce oxidative phosphorylation and reduce ATP production. Reduction in the ATP pool may consequently reduce available energy to support development (size and weight) and/or reproduction (number of organisms and/or leaves) to reduce the overall population.

Events in order:
1. Molecular initiating event: Increase, Oxygen-evolving complex damage [molecular level]
2. Key event: Decrease, Photosystem II efficiency [cellular level]
3. Key event: Decrease, Photosynthesis [cellular level]
4. Key event: Decrease, ATP production [cellular level]
5. Key event: Decrease, Leaf development [organ level]
6. Adverse outcome: Decrease, Reproduction [individual level]
7. Adverse outcome: Decrease, Population growth rate [population level]

Causal links:
- Increase, Oxygen-evolving complex damage -> Decrease, Photosystem II efficiency (adjacent, evidence high, quantitative understanding high)
- Decrease, Photosystem II efficiency -> Decrease, Photosynthesis (adjacent, evidence high, quantitative understanding high)
- Decrease, Photosynthesis -> Decrease, ATP production (adjacent, evidence high, quantitative understanding high)
- Decrease, ATP production -> Decrease, Leaf development (adjacent, evidence moderate, quantitative understanding moderate)
- Decrease, Leaf development -> Decrease, Reproduction (adjacent, evidence moderate, quantitative understanding moderate)
- Decrease, Reproduction -> Decrease, Population growth rate (adjacent, evidence high, quantitative understanding high)

Prototypical stressors: Ultraviolet B radiation

Taxa (evidence): Lemna minor
Life stages: All life stages (high)
Sex: Unspecific (high)

Regulatory relevance (Decrease, Population growth rate):
Maintenance of sustainable fish and wildlife populations (i.e., adequate to ensure long-term delivery of valued ecosystem services) is a widely accepted regulatory goal upon which risk assessments and risk management decisions are based.

Overall assessment:
The evidence for the MIE, KE and AO were considered Moderate to High for all Key Events and Key Event Relationships. The overall assessment of the AOP were considered moderate.

Domain of applicability:
Taxonomic: all primary producers
Life stage: all stages
Sex: both genders (dioecious plants) and not relevant (hermaphrodites)
Stressors: Ultraviolet B radiation (UVB)

Essentiality of the key events:
The essentiality of all key events was considered as Moderate to High. Essentiality evaluations were mainly based on specifically designed studies demonstrating the expected effect pattern predicted by the AOP to occur after exposure to Ultraviolet B (UVB) radiation.

Weight of evidence:
Biological Plausibility:
Empirical Evidence:
Overall confidence in the AOP:

Quantitative considerations:
Quantitative data were generated in studies with the freshwater macrophyte Lemna minor exposed to artifical ultraviolet B radiation (UVB). The quantitative understanding of the AOP was therefore considered to be Moderate for these stressors.

References:
Xie, L., Solhaug, K. A., Song, Y., Johnsen, B., Olsen, J. E., & Tollefsen, K. E. (2020). Effects of artificial ultraviolet B radiation on the macrophyte Lemna minor: a conceptual study for toxicity pathway characterization. Planta, 252(5), 1-18.